Oxidized-2-4Fe-4S-Ferredoxins (cpd27738) in ModelSEED biochemistry

formula Fe4R16S4, charge 12; SMILES *[*][Fe+3]1([*]*)[S][Fe+3]([*]*)([*]*)[S]1.*[*][Fe+3]1([*]*)[S][Fe+3]([*]*)([*]*)[S]1

Synonyms: an oxidized 2[4Fe-4s] ferredoxin

MetaCyc Oxidized-2-4Fe-4S-Ferredoxins

Formed in:
- NAD + H+ + Reduced-2-4Fe-4S-Ferredoxins <=> NADH + Oxidized-2-4Fe-4S-Ferredoxins (rxn22825, EC 1.18.1.3)
Consumed in:
- H2O + Benzoyl-CoA + Oxidized-2-4Fe-4S-Ferredoxins <=> 2 H+ + 4-Hydroxybenzoyl-CoA + Reduced-2-4Fe-4S-Ferredoxins (rxn42441, EC 1.3.7.9)